(3S)-3-hydroxy-3-methylglutaryl-CoA(5-)
Type: small molecule
Organism: Homo sapiens
Identifier: CHEBI:43074

Curated causal relations that act on it:
- HMGCS2 (Hydroxymethylglutaryl-CoA synthase, mitochondrial) up-regulates the quantity of (3S)-3-hydroxy-3-methylglutaryl-CoA(5-) (small molecule) by chemical modification.
  Evidence (PMID 29597274): Mitochondrial 3-hydroxy-3-methylglutaryl-CoA (HMG-CoA) synthase (mHS, EC 2.3.3.10) catalyzes the condensation reaction between acetyl-CoA and acetoacetyl-CoA in ketone body synthesis
- acetoacetyl-CoA (small molecule) up-regulates the quantity of (3S)-3-hydroxy-3-methylglutaryl-CoA(5-) (small molecule) as its precursor.
  Evidence (PMID 29597274): Mitochondrial 3-hydroxy-3-methylglutaryl-CoA (HMG-CoA) synthase (mHS, EC 2.3.3.10) catalyzes the condensation reaction between acetyl-CoA and acetoacetyl-CoA in ketone body synthesis
- acetyl-CoA (small molecule) up-regulates the quantity of (3S)-3-hydroxy-3-methylglutaryl-CoA(5-) (small molecule) as its precursor.
  Evidence (PMID 29597274): Mitochondrial 3-hydroxy-3-methylglutaryl-CoA (HMG-CoA) synthase (mHS, EC 2.3.3.10) catalyzes the condensation reaction between acetyl-CoA and acetoacetyl-CoA in ketone body synthesis